tetrathionate sulfohydrolase
KEGG reaction R13400

Equation
Tetrathionate + H2O <=> Thiosulfate + Sulfur + Sulfate + H+

Compounds
  H2O (C00001, H2O)
  Sulfate (C00059, H2SO4)
  H+ (C00080, H)
  Sulfur (C00087, S)
  Thiosulfate (C00320, HS2O3)
  Tetrathionate (C02084, H2S4O6)

Substrate-product pairs
  Thiosulfate / Tetrathionate (RC03109)

Pathways
  Sulfur metabolism (map00920)
  Metabolic pathways (map01100)
  Microbial metabolism in diverse environments (map01120)
  Sulfur cycle (map01320)

Modules
  Sulfur oxidation, tetrathionate intermediate (S4I) pathway, thiosulfate => sulfur + sulfate + thiosulfate (M00984)

Enzymes
  (EC 3.12.1.-)

Orthologs
  tetrathionate hydrolase (tetH, K27925)

Comment
  tetrathionate hydrolase

References
  Kanao T et al. Identification of a gene encoding a tetrathionate hydrolase in Acidithiobacillus ferrooxidans. J Biotechnol 132:16-22 (2007) PMID:17904676
